MNXR194745: reaction in the MetaNetX namespace

Reaction: Fructoseisoleucine 6-phosphate + ADP = Fructoseisoleucine + ATP
Not balanced or not checked.
Compounds:
- Fructoseisoleucine 6-phosphate (MNXM1137177; sabiorkM:31403)
- ADP (MNXM40333; chebi:456216), C10H12N5O10P2, charge -3, SMILES NC1=NC=NC2=C1N=CN2[C@@H]1O[C@H](COP(=O)([O-])OP(=O)([O-])[O-])[C@@H](O)[C@H]1O
- Fructoseisoleucine (MNXM1137178; sabiorkM:31404)
- ATP (MNXM3; chebi:30616), C10H12N5O13P3, charge -4, SMILES NC1=NC=NC2=C1N=CN2[C@@H]1O[C@H](COP(=O)([O-])OP(=O)([O-])OP(=O)([O-])[O-])[C@@H](O)[C@H]1O
EC numbers: 2.7.1

The same reaction in each source database:
- SABIO-RK 15279: ATP + Fructoseisoleucine = ADP + Fructoseisoleucine 6-phosphate
